Ortholog: small nucleolar RNA SNR52
KEGG ortholog K14878
Symbol: SNR52

## Genes in model organisms
* Saccharomyces cerevisiae (budding yeast): SNR52
